C1y-C5x:*-*:C1x+C2x+O1a-C1x+C2x+O5x
KEGG reaction class RC02077 (atom-type changes at the reaction centre, the different atoms and the matched atoms)

Substrate-product pairs:
  Solavetivone / Solavetivol
  Norgalanthamine / N-Demethylnarwedine
  (-)-8-Demethylmaritidine / (4aS,10bR)-Noroxomaritidine
  Campest-4-en-3beta-ol / Campest-4-en-3-one
  (4aR,10bS)-Noroxomaritidine / (4aR,10bS)-Normaritidine

Reactions:
  Campest-4-en-3beta-ol + NAD+ <=> Campest-4-en-3-one + NADH + H+ (R07428)
  N-Demethylnarwedine + NADPH <=> Norgalanthamine + NADP+ (R08442)
  Solavetivol + [Reduced NADPH---hemoprotein reductase] + Oxygen <=> Solavetivone + [Oxidized NADPH---hemoprotein reductase] + 2 H2O (R09577)
  (4aR,10bS)-Noroxomaritidine <=> (4aR,10bS)-Normaritidine (R11754)
  (4aS,10bR)-Noroxomaritidine <=> (-)-8-Demethylmaritidine (R11759)

Pathways:
  Brassinosteroid biosynthesis (rn00905)
  Sesquiterpenoid and triterpenoid biosynthesis (rn00909)
  Isoquinoline alkaloid biosynthesis (rn00950)
  Biosynthesis of secondary metabolites (rn01110)

Orthologs:
  premnaspirodiene oxygenase [EC:1.14.14.151] (K15472)
